Source: MetaCyc pathway diagram

Processes:
1. SAM + 8-amino-7-oxononanoate => 7,8-diaminopelargonate + S-adenosyl-4-methylthio-2-oxobutanoate
   catalysed by: BioA (needs or is activated by PLP) (inhibited by S-adenosyl-L-(2 hydroxyl-4-methylthio)butanoate, 8-amino-7-oxononanoate, S-adenosyl-L-ethionine, adenosine, adenine, amiclenomycin, 8-keto-7-aminoperlagonate); BioA
2. ATP + CO2 + 7,8-diaminopelargonate => 3 H+ + ADP + dethiobiotin + phosphate
   catalysed by: BioD; BioD (needs or is activated by Mg2+) (inhibited by ADP)
3. a sulfurated [sulfur carrier] + dethiobiotin + 2 a reduced [2Fe-2S] ferredoxin + 2 SAM => biotin + 2 5'-deoxyadenosine + an unsulfurated [sulfur carrier] + 2 an oxidized [2Fe-2S] ferredoxin + 2 met
   catalysed by: biotin synthase (inhibited by acidomycin [mitochondrial membrane part]); BioB (needs or is activated by a [2Fe-2S] iron-sulfur cluster, a [4Fe-4S] iron-sulfur cluster) (inhibited by SAH, met, 5'-deoxyadenosine, sinefungin); BioB

Pathway name: biotin biosynthesis from 8-amino-7-oxononanoate I

Identifier: PWY0-1507
